ZFYVE27: innate immunity interactions
Curated in InnateDB. Organism: Homo sapiens.

APP physically associates with ZFYVE27 (physical association). protein array, PMID 21832049